MNXR181082: alcohol dehydrogenase [NAD(P)+]

Reaction: (E)-hex-2-en-1-ol + NADP(+) = H(+) + (3Z)-hexenal + NADPH
Mass and charge balanced.
Compounds:
- (E)-hex-2-en-1-ol (MNXM1107750; chebi:141205), C6H12O, charge 0, SMILES CCC/C=C/CO
- NADP(+) (MNXM5; chebi:58349), C21H25N7O17P3, charge -3, SMILES NC(=O)C1=CC=C[N+]([C@@H]2O[C@H](COP(=O)([O-])OP(=O)([O-])OC[C@H]3O[C@@H](N4C=NC5=C4N=CN=C5N)[C@H](OP(=O)([O-])[O-])[C@@H]3O)[C@@H](O)[C@H]2O)=C1
- H(+) (MNXM1; mnx:PROTON), H, charge 1, SMILES [H+]
- (3Z)-hexenal (MNXM734892; chebi:23292), C6H10O, charge 0, SMILES CC/C=C\CC=O
- NADPH (MNXM738702; chebi:57783), C21H26N7O17P3, charge -4, SMILES NC(=O)C1=CN([C@@H]2O[C@H](COP(=O)([O-])OP(=O)([O-])OC[C@H]3O[C@@H](N4C=NC5=C4N=CN=C5N)[C@H](OP(=O)([O-])[O-])[C@@H]3O)[C@@H](O)[C@H]2O)C=CC1
EC numbers: 1.1.1.71 (alcohol dehydrogenase [NAD(P)(+)])

The same reaction in each source database:
- ModelSEED rxn35746 (alcohol dehydrogenase [NAD(P)+]; ALCOHOL-DEHYDROGENASE-NADP+-RXN.c.metaexp.CIS-3-HEXENAL_NADP_NADPH_TRANS-2-HEXENOL; alcohol dehydrogenase [NAD(P)]; alcohol:NAD(P)+ oxidoreductase; aldehyde reductase (NADPH/NADH); retinal reductase): NADP + trans-2-hexenol = NADPH + H+ + 3-Hexenal
